Organism: Arabidopsis thaliana
Assembly: Heterotetramer

Components:
ASK20 (SKP1-like protein 20, UniProt A8MQG7), 1 copy
jasmonates (CHEBI:24937), 1 copy
zinc(2+) (CHEBI:29105), 3 copies
COI1 (Coronatine-insensitive protein 1, UniProt O04197), 1 copy
RBX1A (RING-box protein 1a, UniProt Q940X7), 1 copy
CUL1 (Cullin-1, UniProt Q94AH6), 1 copy

EC: 2.3.2.27
Evidence: biological system reconstruction evidence based on inference from background scientific knowledge used in manual assertion (ECO:0005547)
References: PMID 20927106, PMID 21554755

Complex: SCF(COI1) ubiquitin ligase complex, variant CUL1-RBX1A-ASK20
Complex Portal accession: CPX-1447
Also called: Cullin-RING Ligase 1 complex; Cullin-RING ubiquitin Ligase 1 complex; Cullin-Really Interesting New Gene E3 Ligase 1; Cullin-RING E3 ubiquitin ligase 1; CRL1 complex; SCF-COI1 ubiquitin-ligase complex

SCF(COI1) is a member of the SCF (Skp1-Cullin-F-box) E3 ubiquitin ligase family, which catalyse the last step of ubiquitination cascade, promoting transfer of ubiquitin from an E2 enzyme to form a covalent bond with a substrate lysine. It perceives jasmonate signal and degrades Jasmonate ZIM Domain (JAZ) proteins, which repress the transcription factor MYC2 (Q39204) that binds to cis-acting elements of jasmonate response genes.

Properties: CUL1 is rigid and elongated and functions as a scaffold in the complex. ASK20 binds to the N-terminal Cullin repeat region 1 of CUL1 (CR1) and acts as an adapter recruiting the F-box protein COI1 which binds jasmonate and the substrate JAZ proteins. RBX1A binds to the C-terminal cullin-homology domain of CUL1 (CH) and recruits the E2 enzyme. N-terminal tri-helical F-box motif of COI1 binds to ASK20 via its C-terminal horseshoe-shaped solenoid domain formed by 18 tandem leucine-rich repeats (LRR). The top surface of the COI1 LRR domain has three long intra-repeat loops (loop-2, loop-12 and loop-14) that are involved in hormone and polypeptide substrate binding. The short Glu200-Val220 sequence of JAZ family protein TIFY10A (Q9LMA8) functions as the JAZ1 degron. Inositol pentakisphosphate functions as a cofactor of COI1 and potentiates jasmonate perception by the complex.

Gene Ontology: jasmonic acid mediated signaling pathway (GO:0009867); response to jasmonic acid (GO:0009753); SCF ubiquitin ligase complex (GO:0019005)